SIK2 (Homo sapiens): relations recorded in HumanCyc
Pathway Commons derived these pairs by rule from the database's reactions. Any PMIDs belong to those reactions, and may not test the pair.

SIK2 catalyses a step that follows the step catalysed by OGA [PMID 11788610].